Ortholog: large subunit ribosomal protein L17e
KEGG ortholog K02880
Symbol: RP-L17e, RPL17

[Pathways]
* Ribosome (map03010)
* Coronavirus disease - COVID-19 (map05171)

[Functional classification]
* KEGG Orthology (KO) > Brite Hierarchies > Protein families: genetic information processing > Ribosome
* Ribosome > Ribosomal proteins > Eukaryotes > Large subunit
* Ribosomal proteins [br01610.html] > Ribosomal proteins in prokaryotes and eukaryotes

[Genes in model organisms]
* Homo sapiens (human): RPL17-C18orf32, RPL17
* Mus musculus (house mouse): Gm8062, Rpl17-ps8, Gm53596, 118568354, Rpl17
* Drosophila melanogaster (fruit fly): RpL17
* Caenorhabditis elegans (nematode): rpl-17
* Saccharomyces cerevisiae (budding yeast): RPL17B, RPL17A
* Arabidopsis thaliana (thale cress): AT1G27400, AT1G67430
* Rattus norvegicus (rat): 120100542, 120100647, 120102453, 134486536, Rpl17, Rpl17l3, Rpl17l5
* Danio rerio (zebrafish): rpl17
* Schizosaccharomyces pombe (fission yeast): rpl1702, rpl1701
* Oryza sativa japonica (Japanese rice): 4346123, 4346540

[Cross-references]
* GO: 0022625

[References]
* Smolock EM et al. Ribosomal protein L17, RpL17, is an inhibitor of vascular smooth muscle growth and carotid intima formation. Circulation 126:2418-27 (2012) doi:10.1161/CIRCULATIONAHA.112.125971
